1-O-(9Z-octadecenyl)-sn-glycero-3-phosphate (cpd41009) in ModelSEED biochemistry

formula C21H41O6P, charge -2; SMILES CCCCCCCC/C=C\CCCCCCCCOC[C@@H](O)COP(=O)([O-])[O-]; InChIKey SEMUMSNWRXJZTJ-VFCOFNOGSA-L

Synonyms: (2R)-2-hydroxy-3-[(9Z)-octadec-9-en-1-yloxy]propyl phosphate; 1-(9Z)-octadecenyl-sn-glycero-3-phosphate(2-); 1-O-(9Z)-octadecenyl-LPA(2-); 1-O-(9Z)-octadecenyl-sn-glycero-3-phosphate(2-); 1-O-oleyl-sn-glycero-3-phosphate(2-); LPA O-18:1(omega-9)/0:0(2-)

ChEBI 78402

Formed in:
- H2O + 1-O-(9Z-octadecenyl)-sn-glycero-3-phosphocholine => H+ + Choline + 1-O-(9Z-octadecenyl)-sn-glycero-3-phosphate (rxn51422)
Consumed in:
- Arachidonyl-CoA + 1-O-(9Z-octadecenyl)-sn-glycero-3-phosphate <=> CoA + 1-O-(9Z-octadecenyl)-2-(5Z,8Z,11Z,14Z-eicosatetraenoyl)-sn-glycero-3-phosphate (rxn52077)